glycine biosynthesis IV (MetaCyc pathway; reactions matched in BKMS-react)

- phenylserine aldolase (EC 4.1.2.26); D-threonine aldolase (EC 4.1.2.42); low-specificity L-threonine aldolase (EC 4.1.2.48) [Saccharomyces cerevisiae S288C GLY1; Escherichia coli K-12 ltaE; Arabidopsis thaliana THA1, THA2]; L-threonine aldolase (EC 4.1.2.5); glycine hydroxymethyltransferase (EC 2.1.2.1) [Homo sapiens SHMT1, SHMT2; Mus musculus Shmt1, Shmt2; Saccharomyces cerevisiae S288C SHM2, SHM1; Escherichia coli K-12 glyA; Arabidopsis thaliana SHM4, SHM5, SHM6, SHM7, SHM1, SHM2, SHM3; Bacillus subtilis subsp. subtilis str. 168 glyA]: L-threonine = glycine + acetaldehyde
   note: natural substrates
   ids: KEGG R00751,R08195; MetaCyc 4.1.2.42-RXN,THREONINE-ALDOLASE-RXN; SABIO-RK 1110; BRENDA BR373,BR48467
Gene names in square brackets are Swiss-Prot proteins with that EC number.